Automatic matches of the figure's words to Homo sapiens gene names (unchecked): GPX4, TP53

Caption: Ferroptosis is an oxidative, non-apoptotic form of cell death that can be triggered by deprivation of cystine. Cystine is imported into the cell where it is reduced to the amino acid cysteine. Cysteine is necessary for the synthesis of the tripeptide antioxidant, glutathione, which is used by the lipid hydroperoxidase GPX4 to suppress the accumulation of lipid reactive oxygen species (ROS, red stars). Stabilization of p53 leads to increased expression of p21CIP1/WAF1 (p21). p21 promotes the conservation of glutathione during ferroptosis to suppress the formation of lipid ROS and prolong cell survival.
Paper: The p53-p21 pathway inhibits ferroptosis during metabolic stress. Amy Tarangelo, et al. Oncotarget. 2018 May 15;9(37):24572-24573. PMC5973850, Figure 1
Pathway figure: The p53-p21 pathway inhibits ferroptosis during metabolic stress
